Transport, extracellular in Homo sapiens (part 16 of 22)
Subsystem of Recon3D, a genome-scale metabolic model of Homo sapiens, version 3.01. It holds 2851 reactions and 317 genes.

2001. Transport of ValTrpVal, Extracellular
   H+ [extracellular space] + Valyl-Tryptophanyl-Valine [extracellular space] <=> H+ [cytosol] + Valyl-Tryptophanyl-Valine [cytosol]
   Genes: SLC15A1 or SLC15A2

2002. Transport of ValVal, Extracellular
   H+ [extracellular space] + Valyl-Valine [extracellular space] <=> H+ [cytosol] + Valyl-Valine [cytosol]
   Genes: SLC15A1 or SLC15A2

2003. Transport of TrpGlyAsp, Extracellular
   H+ [extracellular space] + Tryptophanyl-Glycyl-Aspartate [extracellular space] <=> H+ [cytosol] + Tryptophanyl-Glycyl-Aspartate [cytosol]
   Genes: SLC15A1 or SLC15A2

2004. Transport of 2-Palmitoylglycerophosphocholine
   2-Palmitoylglycerophosphocholine [extracellular space] <=> 2-Palmitoylglycerophosphocholine [cytosol]
   Note: Added during debugging the metabolomic data sets, to enable their uptake by kidney and flux consistency in blood circulation.

2005. Transport of 1-Gamma-Linolenoyl-Cholesterol, Cholesterol-Ester (18:3, Delta 6, 9, 12)
   1-Gamma-Linolenoyl-Cholesterol, Cholesterol-Ester (18:3, Delta 6, 9, 12) [extracellular space] <=> 1-Gamma-Linolenoyl-Cholesterol, Cholesterol-Ester (18:3, Delta 6, 9, 12) [cytosol]
   Note: Added during debugging the metabolomic data sets, to enable their uptake by kidney and flux consistency in blood circulation.

2006. Transport of 1-Gamma-Linolenoyl-Cholesterol, Cholesterol-Ester (18:2, Delta 9, 12)
   1-Linoleoyl-Cholesterol, Cholesterol-Ester (18:2, Delta 9, 12) [extracellular space] <=> 1-Linoleoyl-Cholesterol, Cholesterol-Ester (18:2, Delta 9, 12) [cytosol]
   Note: Added during debugging the metabolomic data sets, to enable their uptake by kidney and flux consistency in blood circulation.

2007. Transport of 1-Vaccenoyl-Cholesterol, Cholesterol-Ester (18:1, Delta 11)
   1-Vaccenoyl-Cholesterol, Cholesterol-Ester (18:1, Delta 11) [extracellular space] <=> 1-Vaccenoyl-Cholesterol, Cholesterol-Ester (18:1, Delta 11) [cytosol]
   Note: Added during debugging the metabolomic data sets, to enable their uptake by kidney and flux consistency in blood circulation.

2008. Transport of 1-Timnodnoyl-Cholesterol, Cholesterol-Ester (20:5, Delta 5, 8, 11, 14, 17)
   1-Timnodnoyl-Cholesterol, Cholesterol-Ester (20:5, Delta 5,8,11,14,17) [extracellular space] <=> 1-Timnodnoyl-Cholesterol, Cholesterol-Ester (20:5, Delta 5,8,11,14,17) [cytosol]
   Note: Added during debugging the metabolomic data sets, to enable their uptake by kidney and flux consistency in blood circulation.

2009. Transport of Cholesteryl Arachidonate, Cholesterol-Ester (20:4, Delta 5, 8, 11, 14)
   Cholesteryl Arachidonate, Cholesterol-Ester (20:4, Delta 5,8,11,14) [extracellular space] <=> Cholesteryl Arachidonate, Cholesterol-Ester (20:4, Delta 5,8,11,14) [cytosol]
   Note: Added during debugging the metabolomic data sets, to enable their uptake by kidney and flux consistency in blood circulation.

2010. Transport of Cholesteryl Docosahexanoate, Cholesterol-Ester (22:6, Delta 4, 7, 10, 13, 16, 19)
   Cholesteryl Docosahexanoate, Cholesterol-Ester (22:6, Delta 4,7,10,13,16,19) [extracellular space] <=> Cholesteryl Docosahexanoate, Cholesterol-Ester (22:6, Delta 4,7,10,13,16,19) [cytosol]
   Note: Added during debugging the metabolomic data sets, to enable their uptake by kidney and flux consistency in blood circulation.

2011. Transport of 1-Docosatetraenoyglycerophosphoethanolamine (22:4, Delta 7, 10, 13, 16)
   1-Docosatetraenoyglycerophosphoethanolamine (22:4, Delta 7, 10, 13, 16) [extracellular space] <=> 1-Docosatetraenoyglycerophosphoethanolamine (22:4, Delta 7, 10, 13, 16) [cytosol]
   Note: Added during debugging the metabolomic data sets, to enable their uptake by kidney and flux consistency in blood circulation.

2012. Transport of Lysopc A C26:1 (Delta 5)
   Lysopc A C26:1 (Delta 5) [extracellular space] <=> Lysopc A C26:1 (Delta 5) [cytosol]
   Note: Added during debugging the metabolomic data sets, to enable their uptake by kidney and flux consistency in blood circulation.

2013. Transport of Lysopc A C28:1 (Delta 5)
   Lysopc A C28:1 (Delta 5) [extracellular space] <=> Lysopc A C28:1 (Delta 5) [cytosol]
   Note: Added during debugging the metabolomic data sets, to enable their uptake by kidney and flux consistency in blood circulation.

2014. Transport of Lysopc A C28:0
   Lysopc A C28:0 [extracellular space] <=> Lysopc A C28:0 [cytosol]
   Note: Added during debugging the metabolomic data sets, to enable their uptake by kidney and flux consistency in blood circulation.

2015. Transport of 3-Hydroxy Butyryl Carnitine
   3-Hydroxy Butyryl Carnitine [extracellular space] <=> 3-Hydroxy Butyryl Carnitine [cytosol]
   Note: Added during debugging the metabolomic data sets, to enable their uptake by kidney only, and not other organs.

2016. Transport of 3-Hydroxydodecanoylcarnitine
   3-Hydroxydodecanoylcarnitine [extracellular space] <=> 3-Hydroxydodecanoylcarnitine [cytosol]
   Note: Added during debugging the metabolomic data sets, to enable their uptake by kidney only, and not other organs.

2017. Transport of 3-Hydroxydecanoylcarnitine
   3-Hydroxydecanoylcarnitine [extracellular space] <=> 3-Hydroxydecanoylcarnitine [cytosol]
   Note: Added during debugging the metabolomic data sets, to enable their uptake by kidney only, and not other organs.

2018. Transport of 3-Hydroxyhexadecenoylcarnitine
   3-Hydroxyhexadecenoylcarnitine [extracellular space] <=> 3-Hydroxyhexadecenoylcarnitine [cytosol]
   Note: Added during debugging the metabolomic data sets, to enable their uptake by kidney only, and not other organs.

2019. Transport of 3-Hydroxyhexadecanoylcarnitine
   3-Hydroxyhexadecanoylcarnitine [extracellular space] <=> 3-Hydroxyhexadecanoylcarnitine [cytosol]
   Note: Added during debugging the metabolomic data sets, to enable their uptake by kidney only, and not other organs.

2020. Transport of 3-Hydroxy-Isovaleryl Carnitine
   3-Hydroxy-Isovaleryl Carnitine [extracellular space] <=> 3-Hydroxy-Isovaleryl Carnitine [cytosol]
   Note: Added during debugging the metabolomic data sets, to enable their uptake by kidney only, and not other organs.

2021. Transport of 3-Hydroxyoctadecadienoylcarnitine
   3-Hydroxyoctadecadienoylcarnitine [extracellular space] <=> 3-Hydroxyoctadecadienoylcarnitine [cytosol]
   Note: Added during debugging the metabolomic data sets, to enable their uptake by kidney only, and not other organs.

2022. Transport of 3-Hydroxyoctadecanoyl Carnitine
   3-Hydroxyoctadecanoyl Carnitine [extracellular space] <=> 3-Hydroxyoctadecanoyl Carnitine [cytosol]
   Note: Added during debugging the metabolomic data sets, to enable their uptake by kidney only, and not other organs.

2023. Transport of 3-Hydroxy-Octadecenoyl Carnitine
   3-Hydroxy-Octadecenoyl Carnitine [extracellular space] <=> 3-Hydroxy-Octadecenoyl Carnitine [cytosol]
   Note: Added during debugging the metabolomic data sets, to enable their uptake by kidney only, and not other organs.

2024. Transport of 3-Hydroxy-Tetradecanoyl Carnitine
   3-Hydroxy-Tetradecanoyl Carnitine [extracellular space] <=> 3-Hydroxy-Tetradecanoyl Carnitine [cytosol]
   Note: Added during debugging the metabolomic data sets, to enable their uptake by kidney only, and not other organs.

2025. Transport of 3-Hydroxy Tetradecenoyl-7-Carnitine
   3-Hydroxy Tetradecenoyl-7-Carnitine [extracellular space] <=> 3-Hydroxy Tetradecenoyl-7-Carnitine [cytosol]
   Note: Added during debugging the metabolomic data sets, to enable their uptake by kidney only, and not other organs.

2026. Transport of 3-Hydroxy Trans7, 10-Hexadecadienoyl Carnitine
   3-Hydroxy Trans7,10-Hexadecadienoyl Carnitine [extracellular space] <=> 3-Hydroxy Trans7,10-Hexadecadienoyl Carnitine [cytosol]
   Note: Added during debugging the metabolomic data sets, to enable their uptake by kidney only, and not other organs.

2027. Transport of 3-Hydroxy Trans5, 8Tetradecadienoyl Carnitine
   3-Hydroxy Trans5,8Tetradecadienoyl Carnitine [extracellular space] <=> 3-Hydroxy Trans5,8Tetradecadienoyl Carnitine [cytosol]
   Note: Added during debugging the metabolomic data sets, to enable their uptake by kidney only, and not other organs.

2028. Transport of Decenoyl Carnitine
   Decenoyl Carnitine [extracellular space] <=> Decenoyl Carnitine [cytosol]
   Note: Added during debugging the metabolomic data sets, to enable their uptake by kidney only, and not other organs.

2029. Transport of Decanoyl Carnitine
   Decanoyl Carnitine [extracellular space] <=> Decanoyl Carnitine [cytosol]
   Note: Added during debugging the metabolomic data sets, to enable their uptake by kidney only, and not other organs.

2030. Transport of Sebacoyl Carnitine
   Sebacoyl Carnitine [extracellular space] <=> Sebacoyl Carnitine [cytosol]
   Note: Added during debugging the metabolomic data sets, to enable their uptake by kidney only, and not other organs.

2031. Transport of Dodecanedioyl Carnitine
   Dodecanedioyl Carnitine [extracellular space] <=> Dodecanedioyl Carnitine [cytosol]
   Note: Added during debugging the metabolomic data sets, to enable their uptake by kidney only, and not other organs.

2032. Transport of Hexadecanedioic Acid Mono-L-Carnitine Ester
   Hexadecanedioic Acid Mono-L-Carnitine Ester [extracellular space] <=> Hexadecanedioic Acid Mono-L-Carnitine Ester [cytosol]
   Note: Added during debugging the metabolomic data sets, to enable their uptake by kidney only, and not other organs.

2033. Transport of Malonyl Carnitine
   Malonyl Carnitine [extracellular space] <=> Malonyl Carnitine [cytosol]
   Note: Added during debugging the metabolomic data sets, to enable their uptake by kidney only, and not other organs.

2034. Transport of Butyryl Carnitine
   Butyryl Carnitine [extracellular space] <=> Butyryl Carnitine [cytosol]
   Note: Added during debugging the metabolomic data sets, to enable their uptake by kidney only, and not other organs.

2035. Transport of Succinyl Carnitine
   Succinyl Carnitine [extracellular space] <=> Succinyl Carnitine [cytosol]
   Note: Added during debugging the metabolomic data sets, to enable their uptake by kidney only, and not other organs.

2036. Transport of Tiglyl Carnitine
   Tiglyl Carnitine [extracellular space] <=> Tiglyl Carnitine [cytosol]
   Note: Added during debugging the metabolomic data sets, to enable their uptake by kidney only, and not other organs.

2037. Transport of Glutaryl Carnitine
   Glutaryl Carnitine [extracellular space] <=> Glutaryl Carnitine [cytosol]
   Note: Added during debugging the metabolomic data sets, to enable their uptake by kidney only, and not other organs.

2038. Transport of Hexanoyl Carnitine
   Hexanoyl Carnitine [extracellular space] <=> Hexanoyl Carnitine [cytosol]
   Note: Added during debugging the metabolomic data sets, to enable their uptake by kidney only, and not other organs.

2039. Transport of Adipoyl Carnitine
   Adipoyl Carnitine [extracellular space] <=> Adipoyl Carnitine [cytosol]
   Note: Added during debugging the metabolomic data sets, to enable their uptake by kidney only, and not other organs.

2040. Transport of Octenoyl Carnitine
   Octenoyl Carnitine [extracellular space] <=> Octenoyl Carnitine [cytosol]
   Note: Added during debugging the metabolomic data sets, to enable their uptake by kidney only, and not other organs.

2041. Transport of Octanoyl Carnitine
   Octanoyl Carnitine [extracellular space] <=> Octanoyl Carnitine [cytosol]
   Note: Added during debugging the metabolomic data sets, to enable their uptake by kidney only, and not other organs.

2042. Transport of Suberyl Carnitine
   Suberyl Carnitine [extracellular space] <=> Suberyl Carnitine [cytosol]
   Note: Added during debugging the metabolomic data sets, to enable their uptake by kidney only, and not other organs.

2043. Transport of Lauroyl Carnitine
   Lauroyl Carnitine [extracellular space] <=> Lauroyl Carnitine [cytosol]
   Note: Added during debugging the metabolomic data sets, to enable their uptake by kidney only, and not other organs.

2044. Transport of Dodecenoyl Carnitine
   Dodecenoyl Carnitine [extracellular space] <=> Dodecenoyl Carnitine [cytosol]
   Note: Added during debugging the metabolomic data sets, to enable their uptake by kidney only, and not other organs.

2045. Transport of Decadienoyl Carnitine
   Decadienoyl Carnitine [extracellular space] <=> Decadienoyl Carnitine [cytosol]
   Note: Added during debugging the metabolomic data sets, to enable their uptake by kidney only, and not other organs.

2046. Transport of Isovaleryl Carnitine
   Isovaleryl Carnitine [extracellular space] <=> Isovaleryl Carnitine [cytosol]
   Note: Added during debugging the metabolomic data sets, to enable their uptake by kidney only, and not other organs.

2047. Transport of Tetradecadienoyl Carnitine
   Tetradecadienoyl Carnitine [extracellular space] <=> Tetradecadienoyl Carnitine [cytosol]
   Note: Added during debugging the metabolomic data sets, to enable their uptake by kidney only, and not other organs.

2048. Transport of Tetradecenoyl Carnitine
   Tetradecenoyl Carnitine [extracellular space] <=> Tetradecenoyl Carnitine [cytosol]
   Note: Added during debugging the metabolomic data sets, to enable their uptake by kidney only, and not other organs.

2049. Transport of Hexanoate (N-C6:0), Extracellular
   Hexanoate (N-C6:0) [cytosol] <=> Hexanoate (N-C6:0) [extracellular space]
   Note: No evidence found for such reaction, added for resolving deadend

2050. Extracellular Transport of gncore  1
   GlcNac-Alpha-1,4-Core 1 [cytosol] <=> GlcNac-Alpha-1,4-Core 1 [extracellular space]
   Note: No evidence found for such reaction, added for resolving deadend

2051. Extracellular Transport of gncore  2
   GlcNac-Alpha-1,4-Core 2 [cytosol] <=> GlcNac-Alpha-1,4-Core 2 [extracellular space]
   Note: No evidence found for such reaction, added for resolving deadend

2052. Transport of Homocystine
   L-Homocystine [cytosol] <=> L-Homocystine [extracellular space]

2053. Ce2512Te
   13-Docosenoate [cytosol] <=> 13-Docosenoate [extracellular space]
   Evidence: PMID 22041191
   Note: taken from adipocyte model

2054. 3-Methoxytyramine Secretion via Secretory Vesicle (ATP Driven)
   2 H2O [cytosol] + 2 ATP [cytosol] + 3 3-Methoxytyramine [cytosol] => 2 H+ [cytosol] + 2 ADP [cytosol] + 2 Orthophosphate [cytosol] + 3 3-Methoxytyramine [extracellular space]
   Evidence: PMID 21749716
   Note: taken from RBC model

2055. Oxidized Glutathione Irreversible Active Transport (Rbc)
   H2O [cytosol] + ATP [cytosol] + Glutathione Disulfide (Oxidized Glutathione) [cytosol] => H+ [cytosol] + ADP [cytosol] + Orthophosphate [cytosol] + Glutathione Disulfide (Oxidized Glutathione) [extracellular space]
   Evidence: PMID 21749716
   Note: taken from RBC model

2056. Homocysteine Transport, Extracellular
   L-Homocysteine [extracellular space] <=> L-Homocysteine [cytosol]
   Evidence: PMID 21749716
   Note: taken from RBC model

2057. Orotate Transporter
   H+ [extracellular space] + Orotate [extracellular space] => H+ [cytosol] + Orotate [cytosol]
   Evidence: PMID 21749716
   Note: taken from RBC model

2058. Proton Diffusion
   H+ [extracellular space] <=> H+ [cytosol]
   Evidence: PMID 21749716
   Note: taken from RBC model

2059. N-Acetylgalactosamine Export
   N-Acetyl-D-Galactosamine [cytosol] => N-Acetyl-D-Galactosamine [extracellular space]
   Evidence: PMID 25901891
   Note: Systematic prediction of health-relevant human-microbial co-metabolism through a computational framework

2060. Core4 (Mucin O-Glycan) Export
   Core 4 [Golgi apparatus] => Core 4 [extracellular space]
   Evidence: PMID 25901891
   Note: Systematic prediction of health-relevant human-microbial co-metabolism through a computational framework

2061. Core5 (Mucin O-Glycan) Export
   Core 5 [Golgi apparatus] => Core 5 [extracellular space]
   Evidence: PMID 25901891
   Note: Systematic prediction of health-relevant human-microbial co-metabolism through a computational framework

2062. HMR 9660
   Core 5 [cytosol] <=> Core 5 [extracellular space]

2063. Core7 (Mucin O-Glycan) Export
   Core 7 [Golgi apparatus] => Core 7 [extracellular space]
   Evidence: PMID 25901891
   Note: Systematic prediction of health-relevant human-microbial co-metabolism through a computational framework

2064. HMR 9661
   Core 7 [cytosol] <=> Core 7 [extracellular space]

2065. Core8 (Mucin O-Glycan) Export
   Core 8 [Golgi apparatus] => Core 8 [extracellular space]
   Evidence: PMID 25901891
   Note: Systematic prediction of health-relevant human-microbial co-metabolism through a computational framework

2066. HMR 9662
   Core 8 [cytosol] <=> Core 8 [extracellular space]

2067. Dst_Antigen (Mucin O-Glycan) Export
   Disialyl-T Antigen [Golgi apparatus] => Disialyl-T Antigen [extracellular space]
   Evidence: PMID 25901891
   Note: Systematic prediction of health-relevant human-microbial co-metabolism through a computational framework

2068. HMR 7173
   Disialyl-T Antigen [cytosol] <=> Disialyl-T Antigen [extracellular space]

2069. Galactosamine Import
   D-Galactosamine [extracellular space] <=> D-Galactosamine [cytosol]
   Evidence: PMID 25901891
   Note: Systematic prediction of health-relevant human-microbial co-metabolism through a computational framework

2070. Menaquinone Secretion/ Uptake (Menaquinone 10)
   Menaquinone-10 [cytosol] <=> Menaquinone-10 [extracellular space]
   Evidence: PMID 25901891
   Note: Systematic prediction of health-relevant human-microbial co-metabolism through a computational framework

2071. Menaquinone Secretion/ Uptake (Menaquinone 11)
   Menaquinone-11 [cytosol] <=> Menaquinone-11 [extracellular space]
   Evidence: PMID 25901891
   Note: Systematic prediction of health-relevant human-microbial co-metabolism through a computational framework

2072. Menaquinone Secretion/ Uptake (Menaquinone 7)
   Menaquinone-7 [cytosol] <=> Menaquinone-7 [extracellular space]
   Evidence: PMID 25901891
   Note: Systematic prediction of health-relevant human-microbial co-metabolism through a computational framework

2073. Menaquinone Secretion/ Uptake (Menaquinone 9)
   Menaquinone-9 [cytosol] <=> Menaquinone-9 [extracellular space]
   Evidence: PMID 25901891
   Note: Systematic prediction of health-relevant human-microbial co-metabolism through a computational framework

2074. De-Fuc Form of Pa6 (W/O Peptide Linkage) Transport, Lysosome to Extracellular
   De-Fuc Form Of Pa6 (Wo Peptide Linkage) [extracellular space] <=> De-Fuc Form Of Pa6 (Wo Peptide Linkage) [cytosol]
   Evidence: PMID 25901891
   Note: Systematic prediction of health-relevant human-microbial co-metabolism through a computational framework

2075. Stn_Antigen (Mucin O-Glycan) Export
   Sialyl-Tn Antigen [Golgi apparatus] => Sialyl-Tn Antigen [extracellular space]
   Evidence: PMID 25901891
   Note: Systematic prediction of health-relevant human-microbial co-metabolism through a computational framework

2076. HMR 7184
   Sialyl-Tn Antigen [cytosol] <=> Sialyl-Tn Antigen [extracellular space]

2077. Lipoamide Transport
   H+ [extracellular space] + Lipoamide [extracellular space] <=> H+ [cytosol] + Lipoamide [cytosol]
   Evidence: PMID 17536819

2078. Transport of F1Alpha, Lysosomal
   F1Alpha [extracellular space] <=> F1Alpha [lysosome]

2079. Transport of F1Alpha, Golgi Apparatus
   F1Alpha [extracellular space] <=> F1Alpha [Golgi apparatus]

2080. Transport of O-Methylhippurate, Extracellular
   O-Methylhippurate [cytosol] <=> O-Methylhippurate [extracellular space]
   Evidence: PMID 4436409

2081. Transport of Phosphorylase-Limit Dextrin
   Phosphorylase-Limit Dextrin (Glycogenin-1,6{4[1,4-Glc], 4[1,4-Glc]}) [cytosol] <=> Phosphorylase-Limit Dextrin (Glycogenin-1,6{4[1,4-Glc], 4[1,4-Glc]}) [extracellular space]
   Note: found in diet (FDB012148).

2082. Transport of 3Alpha, 7Alpha-Dihydroxy-5Beta-Cholestanate, Active Transport
   H2O [cytosol] + ATP [cytosol] + 3Alpha,7Alpha-Dihydroxy-5Beta-Cholestanate [cytosol] => H+ [cytosol] + ADP [cytosol] + Orthophosphate [cytosol] + 3Alpha,7Alpha-Dihydroxy-5Beta-Cholestanate [extracellular space]
   Genes: ABCB11 or ABCC3 or ABCC11
   Evidence: PMID 19498215

2083. Transport of 3Alpha, 7Alpha-Dihydroxy-5Beta-Cholestanate, Sodium Symport
   Sodium [cytosol] + 3Alpha,7Alpha-Dihydroxy-5Beta-Cholestanate [cytosol] <=> Sodium [extracellular space] + 3Alpha,7Alpha-Dihydroxy-5Beta-Cholestanate [extracellular space]
   Genes: SLC10A1
   Evidence: PMID 19498215

2084. Transport of 3Alpha, 7Alpha, 12Alpha-Trihydroxy-5Beta-Cholestanoate, Active Transport
   H2O [cytosol] + ATP [cytosol] + 3Alpha,7Alpha,12Alpha-Trihydroxy-5Beta-Cholestanoate [cytosol] => H+ [cytosol] + ADP [cytosol] + Orthophosphate [cytosol] + 3Alpha,7Alpha,12Alpha-Trihydroxy-5Beta-Cholestanoate [extracellular space]
   Genes: ABCB11 or ABCC3 or ABCC11
   Evidence: PMID 19498215

2085. Transport of 3Alpha, 7Alpha, 12Alpha-Trihydroxy-5Beta-Cholestanoate, Sodium Symport
   Sodium [cytosol] + 3Alpha,7Alpha,12Alpha-Trihydroxy-5Beta-Cholestanoate [cytosol] <=> Sodium [extracellular space] + 3Alpha,7Alpha,12Alpha-Trihydroxy-5Beta-Cholestanoate [extracellular space]
   Genes: SLC10A1
   Evidence: PMID 19498215

2086. Transport of 5Beta-Cholestane-3Alpha, 7Alpha, 26-Triol, Active Transport
   H2O [cytosol] + ATP [cytosol] + 5Beta-Cholestane-3Alpha,7Alpha,26-Triol [cytosol] => H+ [cytosol] + ADP [cytosol] + Orthophosphate [cytosol] + 5Beta-Cholestane-3Alpha,7Alpha,26-Triol [extracellular space]
   Genes: ABCB11 or ABCC3 or ABCC11
   Evidence: PMID 19498215

2087. Transport of 5Beta-Cholestane-3Alpha, 7Alpha, 26-Triol, Sodium Symport
   Sodium [cytosol] + 5Beta-Cholestane-3Alpha,7Alpha,26-Triol [cytosol] <=> Sodium [extracellular space] + 5Beta-Cholestane-3Alpha,7Alpha,26-Triol [extracellular space]
   Genes: SLC10A1
   Evidence: PMID 19498215

2088. Transport of 7Alpha-Hydroxycholest-4-En-3-One, Active Transport
   H2O [cytosol] + ATP [cytosol] + 7Alpha-Hydroxycholest-4-En-3-One [cytosol] => H+ [cytosol] + ADP [cytosol] + Orthophosphate [cytosol] + 7Alpha-Hydroxycholest-4-En-3-One [extracellular space]
   Genes: ABCB11 or ABCC3 or ABCC11
   Evidence: PMID 19498215

2089. Transport of 7Alpha-Hydroxycholest-4-En-3-One, Sodium Symport
   Sodium [cytosol] + 7Alpha-Hydroxycholest-4-En-3-One [cytosol] <=> Sodium [extracellular space] + 7Alpha-Hydroxycholest-4-En-3-One [extracellular space]
   Genes: SLC10A1
   Evidence: PMID 19498215

2090. Transport of 7Alpha, 12Alpha-Dihydroxycholest-4-En-3-One, Active Transport
   H2O [cytosol] + ATP [cytosol] + 7Alpha,12Alpha-Dihydroxycholest-4-En-3-One [cytosol] => H+ [cytosol] + ADP [cytosol] + Orthophosphate [cytosol] + 7Alpha,12Alpha-Dihydroxycholest-4-En-3-One [extracellular space]
   Genes: ABCB11 or ABCC3 or ABCC11
   Evidence: PMID 19498215

2091. Transport of 7-Ketolithocholate, Active Transport
   H2O [cytosol] + ATP [cytosol] + 7-Ketolithocholate [cytosol] => H+ [cytosol] + ADP [cytosol] + Orthophosphate [cytosol] + 7-Ketolithocholate [extracellular space]
   Genes: ABCB11 or ABCC3 or ABCC11
   Evidence: PMID 19498215

2092. Transport of 7-Ketolithocholate, Sodium Symport
   Sodium [cytosol] + 7-Ketolithocholate [cytosol] <=> Sodium [extracellular space] + 7-Ketolithocholate [extracellular space]
   Genes: SLC10A1
   Evidence: PMID 19498215

2093. CO2 Transporter via Diffusion
   CO2 [extracellular space] <=> CO2 [cytosol]
   Note: tv renamed from CO2TPr to CO2t NCD

2094. Transport of Glycylleucine by the Apical Pept1 Amino Acid Transporters
   H+ [extracellular space] + Glycylleucine [extracellular space] => H+ [cytosol] + Glycylleucine [cytosol]
   Genes: SLC15A1
   Evidence: PMID 7858848, 14965252, 14977407, 10330047
   Note: PEPT1 appears to transport all di- and tri- peptides across the brush border of the intestinal cells (Sareen S. Gropper, Jack L. Smith, James L. Groff (2009) Advanced nutrition and human metabolism, Wadsworth cengage learning, 5th edition, page 193). PEPT1 is expressed highly in intestinal cells where as PEPT2 is localized to renal cells (PMID: 10330047).

2095. H2O Transport via Diffusion
   H2O [extracellular space] <=> H2O [cytosol]
   Genes: AQP1 or AQP4 or MIP or AQP2 or AQP5 or AQP8
   Evidence: PMID 11024018, 11034615, 12748858, 2490366, 8063771
   Note: renamed from H20t5 to H2Ot NCD

2096. Sodium Proton Antiporter (H:Na Is 1:1)
   H+ [extracellular space] + Sodium [cytosol] <=> H+ [cytosol] + Sodium [extracellular space]
   Genes: SLC9A4 or SLC9A1 or SLC9A3 or SLC9A2 or SLC9A5
   Evidence: PMID 10444453, 12845533, 2536298, 2581505, 7631746, 7759094, 8199403, 8595899, 9933641

2097. O2 Transport (Diffusion)
   Oxygen [extracellular space] <=> Oxygen [cytosol]
   Note: tv renamed from O2TP to O2t to avoid confusion with transport reaction from cytosol to peroxisome NCD

2098. Transport of Orthophosphate
   H+ [extracellular space] + Orthophosphate [extracellular space] <=> H+ [cytosol] + Orthophosphate [cytosol]
   Evidence: PMID 22041191
   Note: taken from adipocyte model

2099. Transport of Guanine
   Guanine [extracellular space] <=> Guanine [cytosol]
   Genes: SLC29A2
   Evidence: PMID 12006583, 12838422

2100. Transport of Ammonium ion
   Ammonium [extracellular space] <=> Ammonium [cytosol]
   Evidence: PMID 22041191
   Note: taken from adipocyte model

2101. Hypoxanthine Transport
   Hypoxanthine [extracellular space] <=> Hypoxanthine [cytosol]
   Genes: SLC29A2
   Evidence: PMID 12006583, 12838422

2102. Phosphate Transport In/Out via Three Na+ Symporter
   3 Sodium [extracellular space] + Orthophosphate [extracellular space] <=> Orthophosphate [cytosol] + 3 Sodium [cytosol]
   Genes: SLC17A4 or SLC17A3 or SLC17A2 or SLC17A1 or SLC34A1 or SLC34A2
   Evidence: PMID 12750889, 12811560, 8815811
   Note: Merged GPRs from PIt7 and PIt7r. May 2011 IT

2103. D-Xylose Reversible Transport
   Aldehydo-D-Xylose [extracellular space] <=> Aldehydo-D-Xylose [cytosol]
   Genes: SLC2A3
   Evidence: PMID 10421229, 12750891, 3170580, 8504756, 9230074

2104. Transport of Pyridoxine via Diffusion
   Pyridoxine [extracellular space] <=> Pyridoxine [cytosol]
   Evidence: PMID 6380540

2105. Transport of Pyridoxal
   Pyridoxal [extracellular space] <=> Pyridoxal [cytosol]
   Evidence: PMID 6380540

2106. Transport of Pyridoxamine via Diffusion
   Pyridoxamine [extracellular space] <=> Pyridoxamine [cytosol]
   Evidence: PMID 6380540

2107. Ethanol Reversible Transport
   Ethanol [extracellular space] <=> Ethanol [cytosol]

2108. Acetaldehyde Reversible Transport
   Acetaldehyde [extracellular space] <=> Acetaldehyde [cytosol]

2109. Menaquinone Secretion/ Uptake (Menaquinone 8)
   Menaquinone-8 [cytosol] <=> Menaquinone-8 [extracellular space]
   Evidence: PMID 25901891
   Note: Systematic prediction of health-relevant human-microbial co-metabolism through a computational framework

2110. Transport of Phenylpyruvate via Proton Symport
   H+ [extracellular space] + Keto-Phenylpyruvate [extracellular space] <=> H+ [cytosol] + Keto-Phenylpyruvate [cytosol]
   Genes: SLC16A1 or SLC16A7 or SLC16A3
   Evidence: PMID 4418160

2111. Transport 3-Methoxy-4-Hydroxymandelate, Extracellular
   3-Methoxy-4-Hydroxymandelate [cytosol] => 3-Methoxy-4-Hydroxymandelate [extracellular space]
   Evidence: PMID 15317907
   Note: Vanillylmandelic acid is instead formed in the liver by oxidation of 3-methoxy-4-hydroxyphenylglycol catalyzed by alcohol and aldehyde dehydrogenases. Compared to intraneuronal deamination, extraneuronal O-methylation of norepinephrine and epinephrine to metanephrines represent minor pathways of metabolism. The single largest source of metanephrines is the adrenal medulla. Similarly, pheochromocytoma tumor cells produce large amounts of metanephrines from catecholamines leaking from stores. Thus, these metabolites are particularly useful for detecting pheochromocytomas. The large contribution 

2112. Transport of Glyoxylate, Extracellular
   Glyoxylate [cytosol] => Glyoxylate [extracellular space]
   Evidence: PMID 17055076, 23966945
   Note: The distribution of glyoxylate cycle enzymes between peroxisomal matrix and cytosol implies that within one cycle the peroxisomal membrane has to be crossed by various metabolites (Fig. 4). The mechanisms how such small organic metabolites are transported across the peroxisomal membrane are still a matter of debate. Early investigations indicated that yeast peroxisomes contain channels [70], [71] and [72] and allow free diffusion of metabolites. This is in accordance with experimental results from plants [73] or more recently from mammals [74] suggesting porin-like proteins in the peroxisomal 

2113. Secretion of N-Acetyl-Tyrosine
   N-Acetyl-Tyrosine [cytosol] => N-Acetyl-Tyrosine [extracellular space]
   Evidence: PMID 7705801, 2507878, 11005799
   Note: N-acetyl-tyrosine is a urinary biomarker for IEMs

2114. Transport of Succinylacetone
   Succinylacetone [cytosol] => Succinylacetone [extracellular space]
   Note: succinylacetone has been proposed as the presumed toxin in tyrosinemia because of its sturctural similarity to maleic acid. Normal rats injected with this compound develop proteinuria, glucosuria, and aminoaciduira. Renal tubules incubated with succinylacetone have reduced amino acid, sugar, and phosphate transport, ATP levels and o2 consumption. succinylacetone inhibits renal brush-border membrane transport and alters membrane fluidity. thus, succinylacetone may be the cause of fanconi syndrome in tyrosinemia.

2115. Secretion of Acetyl-Vanilalanine
   N-Acetylvanilalanine [cytosol] => N-Acetylvanilalanine [extracellular space]
   Note: Aromatic l-aminoacid decarboxylase (AADC) deficiency is a neurotransmitter defect leading to a combined deficiency of catecholamines and serotonin. Patients are usually detected in infancy due to developmental delay, hypotonia, and extrapyramidal movements. Diagnosis is based on an abnormal neurotransmitter metabolite profile in CSF and reduced AADC activity in plasma. An elevation of vanillactic acid (VLA) has been described as the only abnormality detected in organic acid analysis (OA) of urine. We report a patient who presented in the neonatal period with lethargy, hypotonia, metabolic acid

2116. Secretion of Vanil-Lactate
   Vanil-Lactate [cytosol] => Vanil-Lactate [extracellular space]
   Note: Aromatic l-aminoacid decarboxylase (AADC) deficiency is a neurotransmitter defect leading to a combined deficiency of catecholamines and serotonin. Patients are usually detected in infancy due to developmental delay, hypotonia, and extrapyramidal movements. Diagnosis is based on an abnormal neurotransmitter metabolite profile in CSF and reduced AADC activity in plasma. An elevation of vanillactic acid (VLA) has been described as the only abnormality detected in organic acid analysis (OA) of urine. We report a patient who presented in the neonatal period with lethargy, hypotonia, metabolic acid

2117. Transport of 2-Hydroxy-3-Methyl-Valerate
   2-Hydroxy-3-Methyl-Valerate [cytosol] <=> 2-Hydroxy-3-Methyl-Valerate [extracellular space]
   Note: no evidence found for such a transport reactions, diffusion is assumed. Dectected in saliva and urine (HMDB00317).

2118. Transport of 2-Hydroxy-Isovalerate
   2-Hydroxy-Isovalerate [cytosol] <=> 2-Hydroxy-Isovalerate [extracellular space]
   Note: no evidence found for such a transport reactions, diffusion is assumed. Dectected in blood, csf, urine, feces, saliva and urine (HMDB00407).

2119. Transport of 2-Methyl-3-Hydroxy-Butyrate, Extracellular
   2-Methyl-3-Hydroxy-Butyrate [cytosol] => 2-Methyl-3-Hydroxy-Butyrate [extracellular space]
   Note: no evidence found for such a reaction, difussion is assumed, as detected in urine (HMDB00354).

2120. Transport of 2-Methyl-3-Hydroxy-Valerate
   2-Methyl-3-Hydroxy-Valerate [cytosol] => 2-Methyl-3-Hydroxy-Valerate [extracellular space]
   Note: no evidence found for such a reaction, difussion is assumed, as detected in urine (HMDB29166).

2121. Transport of 3-Hydroxy-3-Methyl-Glutarate
   3-Hydroxy-3-Methyl-Glutarate [cytosol] => 3-Hydroxy-3-Methyl-Glutarate [extracellular space]
   Note: no evidence found for such a reaction, difussion is assumed, as detected in urine and saliva (HMDB00355).

2122. Transport of 3-Methyl-Glutaconate, Extracellular
   3-Methyl-Glutaconate [cytosol] => 3-Methyl-Glutaconate [extracellular space]
   Note: no evidence found for such a reaction, difussion is assumed, as detected in urine (HMDB00522).

2123. Transport of 3-Methyl-Glutarate
   3-Methyl-Glutarate [cytosol] => 3-Methyl-Glutarate [extracellular space]
   Note: no evidence found for such a reaction, difussion is assumed, as detected in blood and urine (HMDB00752).

2124. Transport of Propionyl-Glycine, Extracellular
   Propionyl-Glycine [cytosol] => Propionyl-Glycine [extracellular space]
   Note: no evidence found for such a reaction, diffusion is assuemd as detected in urine (HMDB00783).

2125. Transport of Mevalonate-Lactone
   Mevalonate-Lactone [cytosol] => Mevalonate-Lactone [extracellular space]
   Evidence: PMID 11522061
   Note: no evidence found for such a reaction, diffusion is assuemd as detected in urine.

2126. Transport of Tiglylglycine, Extracellular
   Tiglyl Glycine [cytosol] => Tiglyl Glycine [extracellular space]
   Note: no evidence found for such a reaction, difussion is assumed, as detected in urine (HMDB00959).

2127. Transport of 3-Hydroxy-Glutarate, Extracellular
   3-Hydroxy-Glutarate [cytosol] => 3-Hydroxy-Glutarate [extracellular space]
   Evidence: PMID 16573641, 18348873, 16111821
   Note: no evidence found for such reaction, but detected in urine (HMDB00428)

2128. Transport of Glutaconate, Extracellular
   Glutaconate [cytosol] => Glutaconate [extracellular space]
   Evidence: PMID 15922108
   Note: no evidence found for such reaction, but detected in urine (HMDB00620)

2129. Transport of 3-Hydroxy-Isovalerate, Extracellular
   3-Hydroxyisovaleric Acid [cytosol] => 3-Hydroxyisovaleric Acid [extracellular space]
   Evidence: PMID 4684367, 7116632
   Note: no evidence found for such reaction, but detected in blood, urine, feces, and csf (HMDB00754)

2130. Transport of 3-Hydroxy-Adipate, Extracellular
   3-Hydroxy-Adipate [cytosol] => 3-Hydroxy-Adipate [extracellular space]
   Evidence: PMID 2739576
   Note: no evidence found for such reaction, but detected in blood and urine (HMDB00345)

2131. Transport of 3-Hydroxy-Sebacic Acid, Extracellular
   3-Hydroxy-Sebacic Acid [cytosol] => 3-Hydroxy-Sebacic Acid [extracellular space]
   Evidence: PMID 8295400, 14708889, 1444166
   Note: no evidence found for such reaction, but detected in blood and urine (HMDB00350)

2132. Transport of 3-Hydoxy-Suberic Acid, Extracellular
   3-Hydoxy-Suberic Acid [cytosol] => 3-Hydoxy-Suberic Acid [extracellular space]
   Evidence: PMID 2001377
   Note: no evidence found for such reaction, but detected in blood and urine (HMDB00325)

2133. Transport of 5-Hydroxy-Hexanoate, Extracellular
   5-Hydroxyhexanoic Acid [cytosol] => 5-Hydroxyhexanoic Acid [extracellular space]
   Evidence: PMID 8371066
   Note: no evidence found for such reaction, but detected in blood, feces, and urine (HMDB00525)

2134. Transport of 7-Hydroxy-Octanoate, Extracellular
   7-Hydroxy-Octanoate [cytosol] => 7-Hydroxy-Octanoate [extracellular space]
   Evidence: PMID 8799296, 2094705
   Note: no evidence found for such reaction, but detected in urine (HMDB00486)

2135. Transport of Ethylmalonic Acid
   Ethylmalonic Acid [cytosol] => Ethylmalonic Acid [extracellular space]
   Evidence: PMID 500826, 8283379, 22133302, 8725270
   Note: no evidence found for such reaction, but detected in urine (HMDB00622)

2136. Transport of Hexanoyl-Glycine
   Hexanoyl-Glycine [cytosol] => Hexanoyl-Glycine [extracellular space]
   Evidence: PMID 500826, 8283379, 22133302, 8725270
   Note: no evidence found for such reaction, but detected in urine (HMDB00701)

2137. Transport of Methyl-Succinate
   Methyl-Succinate [cytosol] => Methyl-Succinate [extracellular space]
   Evidence: PMID 8799296, 2094705
   Note: no evidence found for such reaction, but detected in urine (HMDB01844)

2138. Transport of Suberyl-Glycine
   Suberyl-Glycine [cytosol] => Suberyl-Glycine [extracellular space]
   Evidence: PMID 2775902, 947635
   Note: no evidence found for such reaction, but detected in urine (HMDB00953)

2139. Transport of 4-Hydroxy-Butyrate, Extracellular
   4-Hydroxy-Butyrate [cytosol] => 4-Hydroxy-Butyrate [extracellular space]
   Evidence: PMID 9553943, 3126356
   Note: no evidence found for such reaction, but detected in urine (HMDB00710)

2140. Transport of Sphingomyeline
   Sphingomyelin [cytosol] => Sphingomyelin [extracellular space]
   Note: When situated in a membrane, sphingolipids first of all can diffuse as monomers in four directions. If we do not take into account the motions of the entire molecule that do not result in transport, like the rotation around their longitudinal axis and the wobble (279), sphingolipids can diffuse laterally in the two-dimensional plane of the membrane

2141. Endocytosis of Sphingomyelin
   H2O [lysosome] + ATP [lysosome] + Sphingomyelin [extracellular space] => Orthophosphate [lysosome] + H+ [lysosome] + Sphingomyelin [lysosome] + ADP [lysosome]

2142. Extracellular Transport of Sphingomyeline, Active Transport, EC 3.6.3.44
   H2O [cytosol] + ATP [cytosol] + Sphingomyelin [cytosol] => H+ [cytosol] + ADP [cytosol] + Orthophosphate [cytosol] + Sphingomyelin [extracellular space]
   Genes: ABCB1 or ABCC1
   Note: When situated in a membrane, sphingolipids first of all can diffuse as monomers in four directions. If we do not take into account the motions of the entire molecule that do not result in transport, like the rotation around their longitudinal axis and the wobble (279), sphingolipids can diffuse laterally in the two-dimensional plane of the membrane